MNXR170958: reaction in the MetaNetX namespace

Reaction: reduced [NADPH--hemoprotein reductase] + O2 + dihydro-ML-236C carboxylate = oxidized [NADPH--hemoprotein reductase] + 3alpha-hydroxy-3,5-dihydro-ML-236C carboxylate + H2O
Not balanced or not checked.
Compounds:
- reduced [NADPH--hemoprotein reductase] (MNXM1090405; rheaG:11964)
- O2 (MNXM735438; chebi:15379), O2, charge 0, SMILES O=O
- dihydro-ML-236C carboxylate (MNXM746657; chebi:142045), C18H29O4, charge -1, SMILES C[C@H]1C=C[C@H]2CCCC[C@@H]2[C@H]1CC[C@@H](O)C[C@@H](O)CC(=O)[O-]
- oxidized [NADPH--hemoprotein reductase] (MNXM1090406; rheaG:11965)
- 3alpha-hydroxy-3,5-dihydro-ML-236C carboxylate (MNXM746658; chebi:142046), C18H29O5, charge -1, SMILES C[C@@H]1[C@H](CC[C@@H](O)C[C@@H](O)CC(=O)[O-])[C@H]2CCCCC2=C[C@H]1O
- H2O (WATER; mnx:WATER), H2O, charge 0, SMILES [H]O[H]

The same reaction in each source database:
- Rhea 57624: dihydro-ML-236C carboxylate + reduced [NADPH--hemoprotein reductase] + O2 = 3alpha-hydroxy-3,5-dihydro-ML-236C carboxylate + oxidized [NADPH--hemoprotein reductase] + H2O + H(+)
